One subsystem of Rienksma2014 - Genome-scale constraint-based metabolic model of M.tuberculosis (BioModels MODEL1411110000), a genome-scale metabolic model of Mycobacterium tuberculosis: 193 reactions and 40 genes.

- Undecaprenyl phosphate + GDP-mannose => GDP + D-Mannosyl-1-phosphoundecaprenol in the cytoplasm. R07257, encoded by Rv2051c.
- C78-alpha-mycolate-ACP + D-Mannosyl-1-phosphoundecaprenol => Acyl-carrier protein + C78-alpha-mycolate-PP in the cytoplasm. MNXR90581, encoded by Rv3802c.
- Acyl-carrier protein + Malonyl-CoA => Coenzyme A + Malonyl-[acyl-carrier protein] in the cytoplasm. FABD, encoded by Rv2243.
- C54-acyl-ACP + Malonyl-[acyl-carrier protein] => CO2 + Acyl-carrier protein + beta-keto-C56-acyl-ACP in the cytoplasm. KASB19, encoded by Rv2246 and Rv2245.
- Acyl-carrier protein + 0.145 alpha-mycolate C78 (26) + 0.317 alpha-mycolate C80 (26) + 0.138 alpha-mycolate C82 (26) + 0.131 methoxy-mycolate C85 (26) + 0.152 methoxy-mycolate C87 (26) + 0.117 keto-mycolate C86 (26) => Water + C78-alpha-mycolate-ACP in the cytoplasm. MYCOE, no gene assigned.
- H+ + NADPH + beta-keto-C56-acyl-ACP => NADP+ + D-3-hydroxy-C56-acyl-ACP in the cytoplasm. FABG20, encoded by Rv1483 or Rv1350 or Rv2002 or Rv0242c or Rv2766c.
- D-3-hydroxy-C56-acyl-ACP => Water + trans-delta-2-enoyl-C56-acyl-ACP in the cytoplasm. HADA20, encoded by Rv0635 and Rv0636 and Rv0637.
- H+ + NADH + trans-delta-2-enoyl-C56-acyl-ACP => NAD+ + C56-acyl-ACP in the cytoplasm. INHA20, encoded by Rv1484.
- C56-acyl-ACP + Malonyl-[acyl-carrier protein] => CO2 + Acyl-carrier protein + beta-keto-C58-acyl-ACP in the cytoplasm. KASB20, encoded by Rv2246 and Rv2245.
- H+ + NADPH + beta-keto-C58-acyl-ACP => NADP+ + D-3-hydroxy-C58-acyl-ACP in the cytoplasm. FABG21, encoded by Rv1483 or Rv1350 or Rv2002 or Rv0242c or Rv2766c.
- D-3-hydroxy-C58-acyl-ACP => Water + trans-delta-2-enoyl-C58-acyl-ACP in the cytoplasm. HADA21, encoded by Rv0635 and Rv0636 and Rv0637.
- H+ + NADH + trans-delta-2-enoyl-C58-acyl-ACP => NAD+ + C58-acyl-ACP in the cytoplasm. INHA21, encoded by Rv1484.
- 2 NADP+ + C58-acyl-ACP => 2 H+ + 2 NADPH + cis-delta-2-19,37-enoyl-C58-acyl-ACP in the cytoplasm. DESA13, encoded by Rv0824c and Rv1094 and Rv3229c.
- Water + S-Adenosyl-L-methionine + cis-delta-2-19,37-enoyl-C58-acyl-ACP => S-Adenosyl-L-homocysteine + cis-delta-37-methyl-hydroxy-C59-acyl-ACP in the cytoplasm. MMAA42, encoded by Rv0642c.
- NADP+ + cis-delta-37-methyl-hydroxy-C59-acyl-ACP => H+ + NADPH + cis-delta-37-methyl-keto-C59-acyl-ACP in the cytoplasm. MYCO2, no gene assigned.
- S-Adenosyl-L-methionine + cis-delta-37-methyl-keto-C59-acyl-ACP => S-Adenosyl-L-homocysteine + cis-keto-C60-meroacyl-ACP in the cytoplasm. MMAA26, encoded by Rv0644c.
- ATP + Water + cis-keto-C60-meroacyl-ACP => Diphosphate + Acyl-carrier protein + cis-keto-C60-meroacyl-AMP in the cytoplasm. FADE325, encoded by Rv3801c.
- H+ + Water + NADH + 2-carboxyl-C26-acyl-CoA + cis-keto-C60-meroacyl-AMP => Coenzyme A + NAD+ + CO2 + AMP + keto-mycolate C86 (26) in the cytoplasm. PKS136, encoded by Rv3800c.
- S-Adenosyl-L-methionine + cis-delta-37-methyl-hydroxy-C59-acyl-ACP => S-Adenosyl-L-homocysteine + cis-delta-37-methyl-hydroxymethyl-C60-acyl-ACP in the cytoplasm. MMAA32, encoded by Rv0643c.
- S-Adenosyl-L-methionine + cis-delta-37-methyl-hydroxymethyl-C60-acyl-ACP => S-Adenosyl-L-homocysteine + cis-methoxy-C61-meroacyl-cp-ACP in the cytoplasm. MMAA25, encoded by Rv0644c or Rv0503c.
- ATP + Water + cis-methoxy-C61-meroacyl-cp-ACP => Diphosphate + Acyl-carrier protein + cis-methoxy-C61-meroacyl-cp-AMP in the cytoplasm. FADE324, encoded by Rv3801c.
- H+ + Water + NADH + 2-carboxyl-C26-acyl-CoA + cis-methoxy-C61-meroacyl-cp-AMP => Coenzyme A + NAD+ + CO2 + AMP + methoxy-mycolate C87 (26) in the cytoplasm. PKS135, encoded by Rv3800c.
- 2 NADP+ + C56-acyl-ACP => 2 H+ + 2 NADPH + cis-delta-2-19,37-enoyl-C56-acyl-ACP in the cytoplasm. DES13, encoded by Rv0824c and Rv1094 and Rv3229c.
- Water + S-Adenosyl-L-methionine + cis-delta-2-19,37-enoyl-C56-acyl-ACP => S-Adenosyl-L-homocysteine + cis-delta-37-methyl-hydroxy-C57-acyl-ACP in the cytoplasm. MMAA41, encoded by Rv0642c.
- S-Adenosyl-L-methionine + cis-delta-37-methyl-hydroxy-C57-acyl-ACP => S-Adenosyl-L-homocysteine + cis-delta-37-methyl-hydroxymethyl-C58-acyl-ACP in the cytoplasm. MMAA31, encoded by Rv0643c.
- S-Adenosyl-L-methionine + cis-delta-37-methyl-hydroxymethyl-C58-acyl-ACP => S-Adenosyl-L-homocysteine + cis-methoxy-C59-meroacyl-cp-ACP in the cytoplasm. MMAA24, encoded by Rv0644c or Rv0503c.
- ATP + Water + cis-methoxy-C59-meroacyl-cp-ACP => Diphosphate + Acyl-carrier protein + cis-methoxy-C59-meroacyl-cp-AMP in the cytoplasm. FADE323, encoded by Rv3801c.
- H+ + Water + NADH + 2-carboxyl-C26-acyl-CoA + cis-methoxy-C59-meroacyl-cp-AMP => Coenzyme A + NAD+ + CO2 + AMP + methoxy-mycolate C85 (26) in the cytoplasm. PKS134, encoded by Rv3800c.
- C52-acyl-ACP + Malonyl-[acyl-carrier protein] => CO2 + Acyl-carrier protein + beta-keto-C54-acyl-ACP in the cytoplasm. KASB18, encoded by Rv2246 and Rv2245.
- H+ + NADPH + beta-keto-C54-acyl-ACP => NADP+ + D-3-hydroxy-C54-acyl-ACP in the cytoplasm. FABG19, encoded by Rv1483 or Rv1350 or Rv2002 or Rv0242c or Rv2766c.
- D-3-hydroxy-C54-acyl-ACP => Water + trans-delta-2-enoyl-C54-acyl-ACP in the cytoplasm. HADA19, encoded by Rv0635 and Rv0636 and Rv0637.
- H+ + NADH + trans-delta-2-enoyl-C54-acyl-ACP => NAD+ + C54-acyl-ACP in the cytoplasm. INHA19, encoded by Rv1484.
- 2 NADP+ + C54-acyl-ACP => 2 H+ + 2 NADPH + cis-delta-2-19,31-enoyl-C54-acyl-ACP in the cytoplasm. DESA12, encoded by Rv0824c and Rv1094 and Rv3229c.
- S-Adenosyl-L-methionine + cis-delta-2-19,31-enoyl-C54-acyl-ACP => S-Adenosyl-L-homocysteine + cis-delta-1-31-enoyl-19-cp-C55-acyl-ACP in the cytoplasm. MMAA23, encoded by Rv0644c.
- S-Adenosyl-L-methionine + cis-delta-1-31-enoyl-19-cp-C55-acyl-ACP => S-Adenosyl-L-homocysteine + 19,31-cp-C56-acyl-ACP in the cytoplasm. PCAA3, encoded by Rv0470c.
- ATP + Water + 19,31-cp-C56-acyl-ACP => Diphosphate + Acyl-carrier protein + 19,31-cp-C56-acyl-AMP in the cytoplasm. FADD323, encoded by Rv3801c.
- H+ + Water + NADH + 2-carboxyl-C26-acyl-CoA + 19,31-cp-C56-acyl-AMP => Coenzyme A + NAD+ + CO2 + AMP + alpha-mycolate C82 (26) in the cytoplasm. PKS133, encoded by Rv3800c.
- Malonyl-[acyl-carrier protein] + C46-acyl-ACP => CO2 + Acyl-carrier protein + beta-keto-C48-acyl-ACP in the cytoplasm. KASB15, encoded by Rv2246 and Rv2245.
- H+ + NADPH + beta-keto-C48-acyl-ACP => NADP+ + D-3-hydroxy-C48-acyl-ACP in the cytoplasm. FABG16, encoded by Rv1483 or Rv1350 or Rv2002 or Rv0242c or Rv2766c.
- D-3-hydroxy-C48-acyl-ACP => Water + trans-delta-2-enoyl-C48-acyl-ACP in the cytoplasm. HADA16, encoded by Rv0635 and Rv0636 and Rv0637.
- H+ + NADH + trans-delta-2-enoyl-C48-acyl-ACP => NAD+ + C48-acyl-ACP in the cytoplasm. INHA16, encoded by Rv1484.
- Malonyl-[acyl-carrier protein] + C48-acyl-ACP => CO2 + Acyl-carrier protein + beta-keto-C50-acyl-ACP in the cytoplasm. KASB16, encoded by Rv2246 and Rv2245.
- H+ + NADPH + beta-keto-C50-acyl-ACP => NADP+ + D-3-hydroxy-C50-acyl-ACP in the cytoplasm. FABG17, encoded by Rv1483 or Rv1350 or Rv2002 or Rv0242c or Rv2766c.
- D-3-hydroxy-C50-acyl-ACP => Water + trans-delta-2-enoyl-C50-acyl-ACP in the cytoplasm. HADA17, encoded by Rv0635 and Rv0636 and Rv0637.
- H+ + NADH + trans-delta-2-enoyl-C50-acyl-ACP => NAD+ + C50-acyl-ACP in the cytoplasm. INHA17, encoded by Rv1484.
- 2 NADP+ + C50-acyl-ACP => 2 H+ + 2 NADPH + cis-delta-2-19,31-enoyl-C50-acyl-ACP in the cytoplasm. DESA11, encoded by Rv0824c and Rv1094 and Rv3229c.
- S-Adenosyl-L-methionine + cis-delta-2-19,31-enoyl-C50-acyl-ACP => S-Adenosyl-L-homocysteine + cis-delta-1-31-enoyl-19-cp-C51-acyl-ACP in the cytoplasm. MMAA21, encoded by Rv0644c.
- S-Adenosyl-L-methionine + cis-delta-1-31-enoyl-19-cp-C51-acyl-ACP => S-Adenosyl-L-homocysteine + 19,31-cp-C54-acyl-ACP in the cytoplasm. PCAA1, encoded by Rv0470c.
- ATP + Water + 19,31-cp-C54-acyl-ACP => Diphosphate + Acyl-carrier protein + 19,31-cp-C52-acyl-AMP in the cytoplasm. FADD321, encoded by Rv3801c.
- H+ + Water + NADH + 2-carboxyl-C26-acyl-CoA + 19,31-cp-C52-acyl-AMP => Coenzyme A + NAD+ + CO2 + AMP + alpha-mycolate C78 (26) in the cytoplasm. PKS131, encoded by Rv3800c.
- C50-acyl-ACP + Malonyl-[acyl-carrier protein] => CO2 + Acyl-carrier protein + beta-keto-C52-acyl-ACP in the cytoplasm. KASB17, encoded by Rv2246 and Rv2245.
- H+ + NADPH + beta-keto-C52-acyl-ACP => NADP+ + D-3-hydroxy-C52-acyl-ACP in the cytoplasm. FABG18, encoded by Rv1483 or Rv1350 or Rv2002 or Rv0242c or Rv2766c.
- D-3-hydroxy-C52-acyl-ACP => Water + trans-delta-2-enoyl-C52-acyl-ACP in the cytoplasm. HADA18, encoded by Rv0635 and Rv0636 and Rv0637.
- H+ + NADH + trans-delta-2-enoyl-C52-acyl-ACP => NAD+ + C52-acyl-ACP in the cytoplasm. INHA18, encoded by Rv1484.
- 2 NADP+ + C52-acyl-ACP => 2 H+ + 2 NADPH + cis-delta-2-19,31-enoyl-C52-acyl-ACP in the cytoplasm. DES12, encoded by Rv0824c and Rv1094 and Rv3229c.
- S-Adenosyl-L-methionine + cis-delta-2-19,31-enoyl-C52-acyl-ACP => S-Adenosyl-L-homocysteine + cis-delta-1-31-enoyl-19-cp-C53-acyl-ACP in the cytoplasm. MMAA22, encoded by Rv0644c.
- S-Adenosyl-L-methionine + cis-delta-1-31-enoyl-19-cp-C53-acyl-ACP => S-Adenosyl-L-homocysteine + 19,31-cp-C54-acyl-ACP in the cytoplasm. PCAA2, encoded by Rv0470c.
- ATP + Water + 19,31-cp-C54-acyl-ACP => Diphosphate + Acyl-carrier protein + 19,31-cp-C54-acyl-AMP in the cytoplasm. FADD322, encoded by Rv3801c.
- H+ + Water + NADH + 2-carboxyl-C26-acyl-CoA + 19,31-cp-C54-acyl-AMP => Coenzyme A + NAD+ + CO2 + AMP + alpha-mycolate C80 (26) in the cytoplasm. PKS132, encoded by Rv3800c.
- Malonyl-[acyl-carrier protein] + C38-acyl-ACP => CO2 + Acyl-carrier protein + beta-keto-C40-acyl-ACP in the cytoplasm. KASB11, encoded by Rv2246 and Rv2245.
- H+ + NADPH + beta-keto-C40-acyl-ACP => NADP+ + D-3-hydroxy-C40-acyl-ACP in the cytoplasm. FABG12, encoded by Rv1483 or Rv1350 or Rv2002 or Rv0242c or Rv2766c.
- D-3-hydroxy-C40-acyl-ACP => Water + trans-delta-2-enoyl-C40-acyl-ACP in the cytoplasm. HADA12, encoded by Rv0635 and Rv0636 and Rv0637.
- H+ + NADH + trans-delta-2-enoyl-C40-acyl-ACP => NAD+ + C40-acyl-ACP in the cytoplasm. INHA12, encoded by Rv1484.
- Malonyl-[acyl-carrier protein] + C40-acyl-ACP => CO2 + Acyl-carrier protein + beta-keto-C42-acyl-ACP in the cytoplasm. KASB12, encoded by Rv2246 and Rv2245.
- H+ + NADPH + beta-keto-C42-acyl-ACP => NADP+ + D-3-hydroxy-C42-acyl-ACP in the cytoplasm. FABG13, encoded by Rv1483 or Rv1350 or Rv2002 or Rv0242c or Rv2766c.
- D-3-hydroxy-C42-acyl-ACP => Water + trans-delta-2-enoyl-C42-acyl-ACP in the cytoplasm. HADA13, encoded by Rv0635 and Rv0636 and Rv0637.
- H+ + NADH + trans-delta-2-enoyl-C42-acyl-ACP => NAD+ + C42-acyl-ACP in the cytoplasm. INHA13, encoded by Rv1484.
- Malonyl-[acyl-carrier protein] + C42-acyl-ACP => CO2 + Acyl-carrier protein + beta-keto-C44-acyl-ACP in the cytoplasm. KASB13, encoded by Rv2246 and Rv2245.
- H+ + NADPH + beta-keto-C44-acyl-ACP => NADP+ + D-3-hydroxy-C44-acyl-ACP in the cytoplasm. FABG14, encoded by Rv1483 or Rv1350 or Rv2002 or Rv0242c or Rv2766c.
- D-3-hydroxy-C44-acyl-ACP => Water + trans-delta-2-enoyl-C44-acyl-ACP in the cytoplasm. HADA14, encoded by Rv0635 and Rv0636 and Rv0637.
- H+ + NADH + trans-delta-2-enoyl-C44-acyl-ACP => NAD+ + C44-acyl-ACP in the cytoplasm. INHA14, encoded by Rv1484.
- Malonyl-[acyl-carrier protein] + C44-acyl-ACP => CO2 + Acyl-carrier protein + beta-keto-C46-acyl-ACP in the cytoplasm. KASB14, encoded by Rv2246 and Rv2245.
- H+ + NADPH + beta-keto-C46-acyl-ACP => NADP+ + D-3-hydroxy-C46-acyl-ACP in the cytoplasm. FABG15, encoded by Rv1483 or Rv1350 or Rv2002 or Rv0242c or Rv2766c.
- D-3-hydroxy-C46-acyl-ACP => Water + trans-delta-2-enoyl-C46-acyl-ACP in the cytoplasm. HADA15, encoded by Rv0635 and Rv0636 and Rv0637.
- H+ + NADH + trans-delta-2-enoyl-C46-acyl-ACP => NAD+ + C46-acyl-ACP in the cytoplasm. INHA15, encoded by Rv1484.
- Malonyl-[acyl-carrier protein] + C36-acyl-ACP => CO2 + Acyl-carrier protein + beta-keto-C38-acyl-ACP in the cytoplasm. KASB10, encoded by Rv2246 and Rv2245.
- H+ + NADPH + beta-keto-C38-acyl-ACP => NADP+ + D-3-hydroxy-C38-acyl-ACP in the cytoplasm. FABG11, encoded by Rv1483 or Rv1350 or Rv2002 or Rv0242c or Rv2766c.
- D-3-hydroxy-C38-acyl-ACP => Water + trans-delta-2-enoyl-C38-acyl-ACP in the cytoplasm. HADA11, encoded by Rv0635 and Rv0636 and Rv0637.
- H+ + NADH + trans-delta-2-enoyl-C38-acyl-ACP => NAD+ + C38-acyl-ACP in the cytoplasm. INHA11, encoded by Rv1484.
- Malonyl-[acyl-carrier protein] + C34-acyl-ACP => CO2 + Acyl-carrier protein + beta-keto-C36-acyl-ACP in the cytoplasm. KASB9, encoded by Rv2246 and Rv2245.
- H+ + NADPH + beta-keto-C36-acyl-ACP => NADP+ + D-3-hydroxy-C36-acyl-ACP in the cytoplasm. FABG10, encoded by Rv1483 or Rv1350 or Rv2002 or Rv0242c or Rv2766c.
- D-3-hydroxy-C36-acyl-ACP => Water + trans-delta-2-enoyl-C36-acyl-ACP in the cytoplasm. HADA10, encoded by Rv0635 and Rv0636 and Rv0637.
- H+ + NADH + trans-delta-2-enoyl-C36-acyl-ACP => NAD+ + C36-acyl-ACP in the cytoplasm. INHA10, encoded by Rv1484.
- Malonyl-[acyl-carrier protein] + Octadecanoyl-[acyl-carrier protein] => CO2 + Acyl-carrier protein + beta-keto-C20-acyl-ACP in the cytoplasm. KASB1, encoded by Rv2246 and Rv2245.
- H+ + NADPH + beta-keto-C20-acyl-ACP => NADP+ + D-3-hydroxy-C20-acyl-ACP in the cytoplasm. FABG2, encoded by Rv1483 or Rv1350 or Rv2002 or Rv0242c or Rv2766c.
- D-3-hydroxy-C20-acyl-ACP => Water + trans-delta-2-enoyl-C20-acyl-ACP in the cytoplasm. HADA2, encoded by Rv0635 and Rv0636 and Rv0637.
- H+ + NADH + trans-delta-2-enoyl-C20-acyl-ACP => NAD+ + eicosanoyl-ACP in the cytoplasm. INHA2, encoded by Rv1484.
- Malonyl-[acyl-carrier protein] + eicosanoyl-ACP => CO2 + Acyl-carrier protein + beta-keto-C22-acyl-ACP in the cytoplasm. KASB2, encoded by Rv2246 and Rv2245.
- H+ + NADPH + beta-keto-C22-acyl-ACP => NADP+ + D-3-hydroxy-C22-acyl-ACP in the cytoplasm. FABG3, encoded by Rv1483 or Rv1350 or Rv2002 or Rv0242c or Rv2766c.
- D-3-hydroxy-C22-acyl-ACP => Water + trans-delta-2-enoyl-C22-acyl-ACP in the cytoplasm. HADA3, encoded by Rv0635 and Rv0636 and Rv0637.
- H+ + NADH + trans-delta-2-enoyl-C22-acyl-ACP => NAD+ + docosanoyl-ACP in the cytoplasm. INHA3, encoded by Rv1484.
- Malonyl-[acyl-carrier protein] + docosanoyl-ACP => CO2 + Acyl-carrier protein + beta-keto-C24-acyl-ACP in the cytoplasm. KASB3, encoded by Rv2246 and Rv2245.
- H+ + NADPH + beta-keto-C24-acyl-ACP => NADP+ + D-3-hydroxy-C24-acyl-ACP in the cytoplasm. FABG4, encoded by Rv1483 or Rv1350 or Rv2002 or Rv0242c or Rv2766c.
- D-3-hydroxy-C24-acyl-ACP => Water + trans-delta-2-enoyl-C24-acyl-ACP in the cytoplasm. HADA4, encoded by Rv0635 and Rv0636 and Rv0637.
- H+ + NADH + trans-delta-2-enoyl-C24-acyl-ACP => NAD+ + tetracosanoyl-ACP in the cytoplasm. INHA4, encoded by Rv1484.
- Malonyl-[acyl-carrier protein] + tetracosanoyl-ACP => CO2 + Acyl-carrier protein + beta-keto-C26-acyl-ACP in the cytoplasm. KASB4, encoded by Rv2246 and Rv2245.
- H+ + NADPH + beta-keto-C26-acyl-ACP => NADP+ + D-3-hydroxy-C26-acyl-ACP in the cytoplasm. FABG5, encoded by Rv1483 or Rv1350 or Rv2002 or Rv0242c or Rv2766c.
- D-3-hydroxy-C26-acyl-ACP => Water + trans-delta-2-enoyl-C26-acyl-ACP in the cytoplasm. HADA5, encoded by Rv0635 and Rv0636 and Rv0637.
- H+ + NADH + trans-delta-2-enoyl-C26-acyl-ACP => NAD+ + hexacosanoyl-ACP in the cytoplasm. INHA5, encoded by Rv1484.
- Malonyl-[acyl-carrier protein] + hexacosanoyl-ACP => CO2 + Acyl-carrier protein + beta-keto-C28-acyl-ACP in the cytoplasm. KASB5, encoded by Rv2246 and Rv2245.
- H+ + NADPH + beta-keto-C28-acyl-ACP => NADP+ + D-3-hydroxy-C28-acyl-ACP in the cytoplasm. FABG6, encoded by Rv1483 or Rv1350 or Rv2002 or Rv0242c or Rv2766c.
- D-3-hydroxy-C28-acyl-ACP => Water + trans-delta-2-enoyl-C28-acyl-ACP in the cytoplasm. HADA6, encoded by Rv0635 and Rv0636 and Rv0637.
- H+ + NADH + trans-delta-2-enoyl-C28-acyl-ACP => NAD+ + octacosanoyl-ACP in the cytoplasm. INHA6, encoded by Rv1484.
- Malonyl-[acyl-carrier protein] + octacosanoyl-ACP => CO2 + Acyl-carrier protein + beta-keto-C30-acyl-ACP in the cytoplasm. KASB6, encoded by Rv2246 and Rv2245.
- H+ + NADPH + beta-keto-C30-acyl-ACP => NADP+ + D-3-hydroxy-C30-acyl-ACP in the cytoplasm. FABG7, encoded by Rv1483 or Rv1350 or Rv2002 or Rv0242c or Rv2766c.
- D-3-hydroxy-C30-acyl-ACP => Water + trans-delta-2-enoyl-C30-acyl-ACP in the cytoplasm. HADA7, encoded by Rv0635 and Rv0636 and Rv0637.
- H+ + NADH + trans-delta-2-enoyl-C30-acyl-ACP => NAD+ + C30-acyl-ACP in the cytoplasm. INHA7, encoded by Rv1484.
- Malonyl-[acyl-carrier protein] + C30-acyl-ACP => CO2 + Acyl-carrier protein + beta-keto-C32-acyl-ACP in the cytoplasm. KASB7, encoded by Rv2246 and Rv2245.
- H+ + NADPH + beta-keto-C32-acyl-ACP => NADP+ + D-3-hydroxy-C32-acyl-ACP in the cytoplasm. FABG8, encoded by Rv1483 or Rv1350 or Rv2002 or Rv0242c or Rv2766c.
- D-3-hydroxy-C32-acyl-ACP => Water + trans-delta-2-enoyl-C32-acyl-ACP in the cytoplasm. HADA8, encoded by Rv0635 and Rv0636 and Rv0637.
- H+ + NADH + trans-delta-2-enoyl-C32-acyl-ACP => NAD+ + C32-acyl-ACP in the cytoplasm. INHA8, encoded by Rv1484.
- Malonyl-[acyl-carrier protein] + C32-acyl-ACP => CO2 + Acyl-carrier protein + beta-keto-C34-acyl-ACP in the cytoplasm. KASB8, encoded by Rv2246 and Rv2245.
- H+ + NADPH + beta-keto-C34-acyl-ACP => NADP+ + D-3-hydroxy-C34-acyl-ACP in the cytoplasm. FABG9, encoded by Rv1483 or Rv1350 or Rv2002 or Rv0242c or Rv2766c.
- D-3-hydroxy-C34-acyl-ACP => Water + trans-delta-2-enoyl-C34-acyl-ACP in the cytoplasm. HADA9, encoded by Rv0635 and Rv0636 and Rv0637.
- H+ + NADH + trans-delta-2-enoyl-C34-acyl-ACP => NAD+ + C34-acyl-ACP in the cytoplasm. INHA9, encoded by Rv1484.
- Palmitoyl-CoA + Malonyl-[acyl-carrier protein] => Coenzyme A + CO2 + beta-keto-C18-acyl-ACP in the cytoplasm. FABH, encoded by Rv0533c.
- H+ + NADPH + beta-keto-C18-acyl-ACP => NADP+ + D-3-hydroxy-C18-acyl-ACP in the cytoplasm. FABG1, encoded by Rv1483 or Rv1350 or Rv2002 or Rv0242c or Rv2766c.
- D-3-hydroxy-C18-acyl-ACP => Water + trans-delta-2-enoyl-C18-acyl-ACP in the cytoplasm. HADA1, encoded by Rv0635 and Rv0636 and Rv0637.
- H+ + NADH + trans-delta-2-enoyl-C18-acyl-ACP => NAD+ + Octadecanoyl-[acyl-carrier protein] in the cytoplasm. INHA1, encoded by Rv1484.
- alpha,alpha-Trehalose 6-phosphate + C78-alpha-mycolate-PP => D-Mannosyl-1-phosphoundecaprenol + cytoplasmic_trehalosemonomycolate-P in the cytoplasm. TMMYCO, encoded by Rv1288 or Rv0519c or Rv0774c.
- Water + cytoplasmic_trehalosemonomycolate-P => Orthophosphate + alpha,alpha-Trehalose 6-mycolate in the cytoplasm. MNXR90564 (EC 3.1.3.12), encoded by Rv3400 or Rv2006.
- 2 alpha,alpha-Trehalose 6-mycolate => alpha,alpha-Trehalose + alpha,alpha-Trehalose 6,6-bismycolate in the cytoplasm. R07248 (EC 2.3.1.122), encoded by Rv3804c and Rv1886c and Rv0129c and Rv3803c.
- Malonyl-CoA + C2-acyl-ACP-FAS => Coenzyme A + malonyl-C2-acyl-ACP-FAS in the cytoplasm. FAS5, encoded by Rv2524c.
- malonyl-C2-acyl-ACP-FAS => CO2 + beta-keto-C4-acyl-ACP-FAS in the cytoplasm. FAS6, encoded by Rv2524c.
- H+ + NADPH + beta-keto-C4-acyl-ACP-FAS => NADP+ + D-3-hydroxy-C4-acyl-ACP-FAS in the cytoplasm. FAS7, encoded by Rv2524c.
- D-3-hydroxy-C4-acyl-ACP-FAS => Water + trans-delta-2-enoyl-C4-acyl-ACP-FAS in the cytoplasm. FAS8, encoded by Rv2524c.
- H+ + NADH + trans-delta-2-enoyl-C4-acyl-ACP-FAS => NAD+ + C4-acyl-ACP-FAS in the cytoplasm. FAS9, encoded by Rv2524c.
- Malonyl-CoA + C4-acyl-ACP-FAS => Coenzyme A + malonyl-C4-acyl-ACP-FAS in the cytoplasm. FAS10, encoded by Rv2524c.
- malonyl-C4-acyl-ACP-FAS => CO2 + beta-keto-C6-acyl-ACP-FAS in the cytoplasm. FAS11, encoded by Rv2524c.
- H+ + NADPH + beta-keto-C6-acyl-ACP-FAS => NADP+ + D-3-hydroxy-C6-acyl-ACP-FAS in the cytoplasm. FAS12, encoded by Rv2524c.
- D-3-hydroxy-C6-acyl-ACP-FAS => Water + trans-delta-2-enoyl-C6-acyl-ACP-FAS in the cytoplasm. FAS13, encoded by Rv2524c.
- H+ + NADH + trans-delta-2-enoyl-C6-acyl-ACP-FAS => NAD+ + C6-acyl-ACP-FAS in the cytoplasm. FAS14, encoded by Rv2524c.
- Malonyl-CoA + C6-acyl-ACP-FAS => Coenzyme A + malonyl-C6-acyl-ACP-FAS in the cytoplasm. FAS15, encoded by Rv2524c.
- malonyl-C6-acyl-ACP-FAS => CO2 + beta-keto-C8-acyl-ACP-FAS in the cytoplasm. FAS16, encoded by Rv2524c.
- H+ + NADPH + beta-keto-C8-acyl-ACP-FAS => NADP+ + D-3-hydroxy-C8-acyl-ACP-FAS in the cytoplasm. FAS17, encoded by Rv2524c.
- D-3-hydroxy-C8-acyl-ACP-FAS => Water + trans-delta-2-enoyl-C8-acyl-ACP-FAS in the cytoplasm. FAS18, encoded by Rv2524c.
- H+ + NADH + trans-delta-2-enoyl-C8-acyl-ACP-FAS => NAD+ + C8-acyl-ACP-FAS in the cytoplasm. FAS19, encoded by Rv2524c.
- Malonyl-CoA + C8-acyl-ACP-FAS => Coenzyme A + malonyl-C8-acyl-ACP-FAS in the cytoplasm. FAS20, encoded by Rv2524c.
- malonyl-C8-acyl-ACP-FAS => CO2 + beta-keto-C10-acyl-ACP-FAS in the cytoplasm. FAS21, encoded by Rv2524c.
- H+ + NADPH + beta-keto-C10-acyl-ACP-FAS => NADP+ + D-3-hydroxy-C10-acyl-ACP-FAS in the cytoplasm. FAS22, encoded by Rv2524c.
- D-3-hydroxy-C10-acyl-ACP-FAS => Water + trans-delta-2-enoyl-C10-acyl-ACP-FAS in the cytoplasm. FAS23, encoded by Rv2524c.
- H+ + NADH + trans-delta-2-enoyl-C10-acyl-ACP-FAS => NAD+ + C10-acyl-ACP-FAS in the cytoplasm. FAS24, encoded by Rv2524c.
- Malonyl-CoA + C10-acyl-ACP-FAS => Coenzyme A + malonyl-C10-acyl-ACP-FAS in the cytoplasm. FAS25, encoded by Rv2524c.
- malonyl-C10-acyl-ACP-FAS => CO2 + beta-keto-C12-acyl-ACP-FAS in the cytoplasm. FAS26, encoded by Rv2524c.
- H+ + NADPH + beta-keto-C12-acyl-ACP-FAS => NADP+ + D-3-hydroxy-C12-acyl-ACP-FAS in the cytoplasm. FAS27, encoded by Rv2524c.
- D-3-hydroxy-C12-acyl-ACP-FAS => Water + trans-delta-2-enoyl-C12-acyl-ACP-FAS in the cytoplasm. FAS28, encoded by Rv2524c.
- H+ + NADH + trans-delta-2-enoyl-C12-acyl-ACP-FAS => NAD+ + C12-acyl-ACP-FAS in the cytoplasm. FAS29, encoded by Rv2524c.
- Malonyl-CoA + C12-acyl-ACP-FAS => Coenzyme A + malonyl-C12-acyl-ACP-FAS in the cytoplasm. FAS30, encoded by Rv2524c.
- malonyl-C12-acyl-ACP-FAS => CO2 + beta-keto-C14-acyl-ACP-FAS in the cytoplasm. FAS31, encoded by Rv2524c.
- H+ + NADPH + beta-keto-C14-acyl-ACP-FAS => NADP+ + D-3-hydroxy-C14-acyl-ACP-FAS in the cytoplasm. FAS32, encoded by Rv2524c.
- D-3-hydroxy-C14-acyl-ACP-FAS => Water + trans-delta-2-enoyl-C14-acyl-ACP-FAS in the cytoplasm. FAS33, encoded by Rv2524c.
- H+ + NADH + trans-delta-2-enoyl-C14-acyl-ACP-FAS => NAD+ + C14-acyl-ACP-FAS in the cytoplasm. FAS34, encoded by Rv2524c.
- Malonyl-CoA + C14-acyl-ACP-FAS => Coenzyme A + malonyl-C14-acyl-ACP-FAS in the cytoplasm. FAS35, encoded by Rv2524c.
- malonyl-C14-acyl-ACP-FAS => CO2 + beta-keto-C16-acyl-ACP-FAS in the cytoplasm. FAS36, encoded by Rv2524c.
- H+ + NADPH + beta-keto-C16-acyl-ACP-FAS => NADP+ + D-3-hydroxy-C16-acyl-ACP-FAS in the cytoplasm. FAS37, encoded by Rv2524c.
- D-3-hydroxy-C16-acyl-ACP-FAS => Water + trans-delta-2-enoyl-C16-acyl-ACP-FAS in the cytoplasm. FAS38, encoded by Rv2524c.
- H+ + NADH + trans-delta-2-enoyl-C16-acyl-ACP-FAS => NAD+ + C16-acyl-ACP-FAS in the cytoplasm. FAS39, encoded by Rv2524c.
- Malonyl-CoA + C16-acyl-ACP-FAS => Coenzyme A + malonyl-C16-acyl-ACP-FAS in the cytoplasm. FAS40, encoded by Rv2524c.
- malonyl-C16-acyl-ACP-FAS => CO2 + beta-keto-C18-acyl-ACP-FAS in the cytoplasm. FAS41, encoded by Rv2524c.
- H+ + NADPH + beta-keto-C18-acyl-ACP-FAS => NADP+ + D-3-hydroxy-C18-acyl-ACP-FAS in the cytoplasm. FAS42, encoded by Rv2524c.
- D-3-hydroxy-C18-acyl-ACP-FAS => Water + trans-delta-2-enoyl-C18-acyl-ACP-FAS in the cytoplasm. FAS43, encoded by Rv2524c.
- H+ + NADH + trans-delta-2-enoyl-C18-acyl-ACP-FAS => NAD+ + C18-acyl-ACP-FAS in the cytoplasm. FAS44, encoded by Rv2524c.
- Malonyl-CoA + C18-acyl-ACP-FAS => Coenzyme A + malonyl-C18-acyl-ACP-FAS in the cytoplasm. FAS45, encoded by Rv2524c.
- malonyl-C18-acyl-ACP-FAS => CO2 + beta-keto-C20-acyl-ACP-FAS in the cytoplasm. FAS46, encoded by Rv2524c.
- H+ + NADPH + beta-keto-C20-acyl-ACP-FAS => NADP+ + D-3-hydroxy-C20-acyl-ACP-FAS in the cytoplasm. FAS47, encoded by Rv2524c.
- D-3-hydroxy-C20-acyl-ACP-FAS => Water + trans-delta-2-enoyl-C20-acyl-ACP-FAS in the cytoplasm. FAS48, encoded by Rv2524c.
- H+ + NADH + trans-delta-2-enoyl-C20-acyl-ACP-FAS => NAD+ + C20-acyl-ACP-FAS in the cytoplasm. FAS49, encoded by Rv2524c.
- Coenzyme A + C20-acyl-ACP-FAS => Acyl carrier protein fatty acid synthase complex + Eicosanoyl-CoA in the cytoplasm. FAS68, encoded by Rv2524c.
- Acetyl-CoA + Acyl carrier protein fatty acid synthase complex => Coenzyme A + C2-acyl-ACP-FAS in the cytoplasm. FAS4, encoded by Rv2524c.
- Malonyl-CoA + C20-acyl-ACP-FAS => Coenzyme A + malonyl-C20-acyl-ACP-FAS in the cytoplasm. FAS50, encoded by Rv2524c.
- malonyl-C20-acyl-ACP-FAS => CO2 + beta-keto-C22-acyl-ACP-FAS in the cytoplasm. FAS51, encoded by Rv2524c.
- H+ + NADPH + beta-keto-C22-acyl-ACP-FAS => NADP+ + D-3-hydroxy-C22-acyl-ACP-FAS in the cytoplasm. FAS52, encoded by Rv2524c.
- D-3-hydroxy-C22-acyl-ACP-FAS => Water + trans-delta-2-enoyl-C22-acyl-ACP-FAS in the cytoplasm. FAS53, encoded by Rv2524c.
- H+ + NADH + trans-delta-2-enoyl-C22-acyl-ACP-FAS => NAD+ + C22-acyl-ACP-FAS in the cytoplasm. FAS54, encoded by Rv2524c.
- Coenzyme A + C22-acyl-ACP-FAS => Acyl carrier protein fatty acid synthase complex + Docosanoyl-CoA in the cytoplasm. FAS67, encoded by Rv2524c.
- Malonyl-CoA + C22-acyl-ACP-FAS => Coenzyme A + malonyl-C22-acyl-ACP-FAS in the cytoplasm. FAS55, encoded by Rv2524c.
- malonyl-C22-acyl-ACP-FAS => CO2 + beta-keto-C24-acyl-ACP-FAS in the cytoplasm. FAS56, encoded by Rv2524c.
- H+ + NADPH + beta-keto-C24-acyl-ACP-FAS => NADP+ + D-3-hydroxy-C24-acyl-ACP-FAS in the cytoplasm. FAS57, encoded by Rv2524c.
- D-3-hydroxy-C24-acyl-ACP-FAS => Water + trans-delta-2-enoyl-C24-acyl-ACP-FAS in the cytoplasm. FAS58, encoded by Rv2524c.
- H+ + NADH + trans-delta-2-enoyl-C24-acyl-ACP-FAS => NAD+ + C24-acyl-ACP-FAS in the cytoplasm. FAS59, encoded by Rv2524c.
- Coenzyme A + C24-acyl-ACP-FAS => Acyl carrier protein fatty acid synthase complex + Tetracosanoyl-CoA in the cytoplasm. FAS66, encoded by Rv2524c.
- Malonyl-CoA + C24-acyl-ACP-FAS => Coenzyme A + malonyl-C24-acyl-ACP-FAS in the cytoplasm. FAS60, encoded by Rv2524c.
- malonyl-C24-acyl-ACP-FAS => CO2 + beta-keto-C26-acyl-ACP-FAS in the cytoplasm. FAS61, encoded by Rv2524c.
- H+ + NADPH + beta-keto-C26-acyl-ACP-FAS => NADP+ + D-3-hydroxy-C26-acyl-ACP-FAS in the cytoplasm. FAS62, encoded by Rv2524c.
- D-3-hydroxy-C26-acyl-ACP-FAS => Water + trans-delta-2-enoyl-C26-acyl-ACP-FAS in the cytoplasm. FAS63, encoded by Rv2524c.
- H+ + NADH + trans-delta-2-enoyl-C26-acyl-ACP-FAS => NAD+ + C26-acyl-ACP-FAS in the cytoplasm. FAS64, encoded by Rv2524c.
- Coenzyme A + C26-acyl-ACP-FAS => hexacosanoyl-CoA + Acyl carrier protein fatty acid synthase complex in the cytoplasm. FAS65, encoded by Rv2524c.
- CO2 + hexacosanoyl-CoA => 2-carboxyl-C26-acyl-CoA in the cytoplasm. ACCD4, encoded by Rv3799c and Rv3280 and Rv3285.
- Coenzyme A + C18-acyl-ACP-FAS => Acyl carrier protein fatty acid synthase complex + Stearoyl-CoA in the cytoplasm. FAS69, encoded by Rv2524c.
- Coenzyme A + C16-acyl-ACP-FAS => Palmitoyl-CoA + Acyl carrier protein fatty acid synthase complex in the cytoplasm. FAS70, encoded by Rv2524c.
- Acetyl-CoA + [Acetyl-CoA:carbon-dioxide ligase (ADP-forming)]-CO2 => apo-[acetyl-CoA:carbon-dioxide ligase (ADP-forming)] + Malonyl-CoA in the cytoplasm. ACCD3, encoded by Rv0904c.
- ATP + Water + apo-[acetyl-CoA:carbon-dioxide ligase (ADP-forming)] => Diphosphate + AMP + [Acetyl-CoA:carbon-dioxide ligase (ADP-forming)] in the cytoplasm. BIRA, encoded by Rv3279c.
- ATP + HCO3- + H+ + [Acetyl-CoA:carbon-dioxide ligase (ADP-forming)] => ADP + Orthophosphate + [Acetyl-CoA:carbon-dioxide ligase (ADP-forming)]-CO2 in the cytoplasm. ACCA3, encoded by Rv3285.

Genes: Rv1484, Rv2524c, Rv3799c, Rv3280, Rv3285, Rv0904c, Rv0644c, Rv0503c, Rv0824c, Rv1094, Rv3229c, Rv2246, Rv2245, Rv0470c, Rv3400, Rv2006, Rv2243, Rv1483, Rv1350, Rv2002, Rv0242c, Rv2766c, Rv3800c, Rv3801c, Rv3279c, Rv0635, Rv0636, Rv0637, Rv2051c, Rv3804c, Rv1886c, Rv0129c, Rv3803c, Rv3802c, Rv0642c, Rv1288, Rv0519c, Rv0774c, Rv0643c, Rv0533c

Subsystem: Mycolic acid pathway